Pathway figure: Peripheral complement interactions with amyloid B peptide (AB) in Alzheimer’s disease: 1. Erythrocyte clearance of AB
Paper: Peripheral complement interactions with amyloid β peptide (Aβ) in Alzheimer’s disease: 1. Erythrocyte clearance of Aβ. William D. Brubaker, et al. Alzheimers Dement. ;13(12):1397-1409. PMC5880643, F1
Automatic matches of the figure's words to Homo sapiens gene names (unchecked): C3, C4B, C4A, C1S

Caption: (A) An epitope on pathogens (gray tubes) is bound by circulating antibodies (YY) specific to it. C1, the first component of the classical complement pathway, then binds to closely-apposed antibodies, forming an immune complex (IC). Notably, like certain bacterial and tumor antigens [], Aβ has been shown to bind C1 [] and to induce activation of the C1r and C1s proteases without antibody mediation [–]. C1s-mediated activation of the classical complement pathway ensues, including generation of C4b, C3b, and iC3b, which become covalently fixed to the antigen (black bars). C1q also remains bound to the antigen. The antigen and/or IC is therefore said to be “opsonized” by complement (B). C) Primate (but not subprimate) erythrocytes (RBC) express cell-surface CR1, which has C4b, C3b, and C1q as ligands. Antigen/complement complexes thus become bound to erythrocytes. D) Erythrocytes then ferry the complex through the bloodstream until they reach specialized macrophages, Kupffer cells, lining the hepatic sinusoids. Kupffer cells recognize the complement tag via cell surface CRIg receptors and strip off and degrade the opsonized antigen [,,].
